Regulon: LexA regulon
Species: Listeria monocytogenes EGD-e
Database: RegPrecise 3
Biological process: SOS response
Effector: DNA damage
Regulator family: LexA
Regulator locus tag: lmo1302
Regulog: LexA - Listeriaceae
Regulator type: Transcription factor
Regulation mode: repressor
Size: 25 genes in 12 operons
Method: comparative genomics reconstruction; positions are relative to the first gene's start codon

Regulated operons:
- yhaO-yhaN-yhaM. Site: TAATAAGAACGTATATTCGGTTTT at -41 (score 5.9). Genes: yhaO (lmo2222): Predicted DNA double-strand break repair protein; yhaN (lmo2221): Putative DNA double-strand break repair ATPase; yhaM (lmo2220): Predicted 3'-5' exoribonuclease.
- srmB-yxeH. Site: TGTTGCGAACGTAGGTTCTGTGTT at -57 (score 4.3). Genes: srmB (lmo0157): DinG family ATP-dependent helicase CPE1197; yxeH (lmo0158): Cof-like hydrolase.
- lin1681-tag-lin1679. Site: AAAACAGAACATATGTTTTATCAT at -47 (score 4.9). Genes: lin1681 (lmo1640): Conserved hypothetical protein; tag (lmo1639): DNA-3-methyladenine glycosylase (EC 3.2.2.20); lin1679 (lmo1638): Putative carboxypeptidase.
- lmo2675-uvrX. Site: TAATAAGAACATTTGTTCGTATAA at -72 (score 5.6). Genes: lmo2675: Conserved hypothetical protein; uvrX (lmo2676): Predicted UV-damage repair protein UvrX.
- uvrB-uvrA. Site: AAATGCGAAAATATGTTCGGTTTT at -165 (score 6.3). Genes: uvrB (lmo2489): Excinuclease ABC, subunit B; uvrA (lmo2488): Excinuclease ABC, subunit A.
- recA. Site: AAATACGAATAAATGTTCGCTTTT at -142 (score 6.3). Genes: recA (lmo1398): DNA recombinase A.
- lexA-guaA. Sites: CAAAAAGAATGTATGTTCGCTTTT at -144 (score 5.9); AAAAACGAACCTTTGTTTGCATAT at -84 (score 5.6). Genes: lexA (lmo1302): SOS-response repressor and protease LexA (EC 3.4.21.88); guaA (lmo1301): Probable GMP synthase.
- addB-addA-yisK-PF07457. Site: AAATAAAAACATATGTTCGGTGGT at -30 (score 5.8). Genes: addB (lmo2268): ATP-dependent nuclease, subunit B; addA (lmo2267): ATP-dependent nuclease, subunit A; yisK (lmo2266): Conserved hypothetical protein; PF07457 (lmo2265): Conserved hypothetical protein.
- int. Site: AAAAAAGAACGTATGTGCGAAAGG at -33 (score 4.6). Genes: int (lmo2332): Integrase.
- dinP. Site: GAATAAGAACGCTTGTTCGTTTTG at -38 (score 5.6). Genes: dinP (lmo1975): DNA polymerase IV (EC 2.7.7.7).
- pcrA-ligA-yerH. Site: AAATAAGAACAAATGTTTGTATGG at -44 (score 5.8). Genes: pcrA (lmo1759): ATP-dependent DNA helicase UvrD/PcrA; ligA (lmo1758): DNA ligase (EC 6.5.1.2); yerH (lmo1757): Putative lipoprotein.
- dnaE. Site: AAACACGAACACACTTTCTTTTTT at -75 (score 5.8). Genes: dnaE (lmo1574): DNA polymerase III alpha subunit (EC 2.7.7.7).
